NAc-DBS reverses depression-like behavior via AKT/mTOR/BDNF signaling in mice
AKT/mTOR/BDNF pathway mediates the antidepressant-like effects of NAc-DBS in a mouse model of depression. Ranran Li, et al. Front Behav Neurosci. 2025;19(NA). PMC12605360, F7

Summary of findings. NAc-DBS exerted antidepressant effect and revered synaptic plasticity in the depression-like mouse model induced by CUMS through activating AKT/mTOR/BDNF signaling pathway. The nucleus accumbens (NAc) indicated DBS location. The hippocampus (HIP) indicated LFP location
